Complex: NPFFR2-OPRM1 complex
Species: Homo sapiens
Database: CORUM
Description: The present study shows that a physical interaction between NPFF2 and MOP receptors could explain the anti-opioid activity of NPFF 2 receptors. By promoting a heteromeric association with MOP receptors, NPFF agonists change the lateral diffusion of MOP receptors from a constrained to a free state, likely moving them away from their signaling partners. As a consequence, the response to opioids is reduced (PMID: 17224450).
Synonyms: NPFF2-MOP complex
Functions: G protein-coupled receptor signaling pathway; cellular response to hormone stimulus; G protein-coupled opioid receptor signaling pathway
Cell line: SH-SY5Y cells
Purification: coimmunoprecipitation; fluorescent resonance energy transfer
Reference: PMID 17224450

Subunits (2):
- NPFFR2 (neuropeptide FF receptor 2): Neuropeptide FF receptor 2
- OPRM1 (opioid receptor mu 1): Mu-type opioid receptor
